Cerebrospinal fluid metabolomics: detection of neuroinflammation in human central nervous system disease
Cerebrospinal fluid metabolomics: detection of neuroinflammation in human central nervous system disease. Jingya Yan, et al. Clin Transl Immunology. 2021;10(8):e1318. PMC8343457, F1

Major pathways involved in neurological diseases with confirmed or suspected neuroinflammation – tryptophan–kynurenine pathway (right above), nitric oxide pathway (left bottom), neopterin (right bottom) and sphingolipid–ceramide pathway (left above). Trends are highlighted in red (representing statistically elevated in patients with neuroinflammation compared with controls) and blue (representing statistically decreased in patients with neuroinflammation compared with controls). Neopterin is the most valuable inflammatory metabolite in the GTP–tetrahydrobiopterin metabolism; therefore, the full pathway is not shown. 3‐HAO, 3‐hydroxyanthranilic acid oxygenase; ADMA, asymmetric dimethylarginine; CerS, ceramide synthase; DEGS, dihydroceramide desaturase; GTPCH I, guanosine triphosphate cyclohydrolase I; IDO, indoleamine 2,3‐dioxygenase; IFN‐γ, interferon‐gamma; KAT, kynurenine aminotransferase; KMO, kynurenine monooxygenase; KSR, ketosphinganine reductase; KYNU, kynureninase; NO, nitric oxide; NOS, nitric oxide synthase; SMases, sphingomyelinases; SPT, serine palmitoyltransferase; TDO, tryptophan 2,3‐dioxygenase.

Candidate Homo sapiens genes, from OCR of the figure and alias matching: ASL, OTC, KYNU
